A biochemical reaction

## Equation
N6,N6,N6-Trimethyl-L-lysine + 2-Oxoglutarate + Oxygen <=> (3S)-3-Hydroxy-N6,N6,N6-trimethyl-L-lysine + Succinate + CO2

## Compounds
  Oxygen (C00007, O2)
  CO2 (C00011, CO2)
  2-Oxoglutarate (C00026, C5H6O5)
  Succinate (C00042, C4H6O4)
  (3S)-3-Hydroxy-N6,N6,N6-trimethyl-L-lysine (C01259, C9H21N2O3)
  N6,N6,N6-Trimethyl-L-lysine (C03793, C9H20N2O2)

## Substrate-product pairs
  (3S)-3-Hydroxy-N6,N6,N6-trimethyl-L-lysine / N6,N6,N6-Trimethyl-L-lysine (RC00773)

## Pathways
  Lysine degradation (map00310)
  Metabolic pathways (map01100)

This reaction is N6,N6,N6-trimethyl-L-lysine,2-oxoglutarate:oxygen oxidoreductase (3-hydroxylating).
KEGG reaction R03451

## Enzymes
  trimethyllysine dioxygenase (EC 1.14.11.8)

## Orthologs
  trimethyllysine dioxygenase (TMLHE, K00474): human TMLHE

## Cross-references
  RHEA: 14184
